Category: MFS;SLC;SLC15
Organism: Homo sapiens
Source: Almen2009, classes

Members (4):
1. SLC15A1, SLC15A2, SLC15A3, SLC15A4